CellML model, repository biosimulations/biosimulations-physiome: Strieter_1992_NaK

Publication: PMID 10894785

This is the CellML description of the Weinstein 2000 quantitative model of AE1 (Cl/HCO3 exchanger)
renal ion transport kidney medullary collecting duct

Component concentrations
  values: Na_int = 0 mM, Na_ext = 0 mM, K_int = 39 mM, K_ext = 10 mM, NH4_ext = 0 mM
  d(Na_int)/dtime = 1